EC 6.3.2.58: D-ornithine--citrate ligase

Reaction catalysed:
- D-ornithine + citrate + ATP = N(5)-[(S)-citryl]-D-ornithine + AMP + diphosphate + H(+)
Comments:
- Requires Mg(2+).
- The enzyme, characterized from the bacterium Staphylococcus aureus, is involved in the biosynthesis of the siderophore staphyloferrin A.
- It belongs to a class of siderophore synthases known as type A nonribosomal peptide synthase-independent synthases (NIS).
- Type A NIS enzymes are responsible for the formation of amide or ester bonds between polyamines or amino alcohols and a prochiral carboxyl group of citrate.
- The enzyme forms a citrate adenylate intermediate prior to ligation.
Class: Ligases (EC 6.-.-.-) > Forming carbon-nitrogen bonds (EC 6.3.-.-) > Acid--amino-acid ligases (peptide synthases) (EC 6.3.2.-)
Rhea reactions: D-ornithine + citrate + ATP = N(5)-[(S)-citryl]-D-ornithine + AMP + diphosphate + H(+) (RHEA:59136)
Pathways recorded on its proteins:
- Siderophore biosynthesis (1)

Swiss-Prot proteins (1 in 1 organisms):
- Staphylococcus aureus (strain NCTC 8325 / PS 47): sfnaD (Q2FW70)
